HBZ: pathway-derived functional interactions
Reactome functional interaction network. Organism: Homo sapiens.

HBZ is acted on by [expression control] FOXA2, HDAC2, RXRA, SP1.